Left side:
- 2-oxobutanoate: CHEBI:16763; formula C4H5O3, charge -1; SMILES CCC(=O)C(=O)[O-]
- L-glutamine [L-glutamine zwitterion]: CHEBI:58359; formula C5H10N2O3, charge 0; SMILES NC(=O)CC[C@H]([NH3+])C(=O)[O-]
Right side:
- 2-oxoglutaramate: CHEBI:16769; formula C5H6NO4, charge -1; SMILES NC(=O)CCC(=O)C(=O)[O-]
- (2S)-2-aminobutanoate [L-α-aminobutyrate zwitterion]: CHEBI:74359; formula C4H9NO2, charge 0; SMILES CC[C@H]([NH3+])C(=O)[O-]
Reaction SMILES (left to right): CCC(=O)C(=O)[O-].NC(=O)CC[C@H]([NH3+])C(=O)[O-]>>NC(=O)CCC(=O)C(=O)[O-].CC[C@H]([NH3+])C(=O)[O-]
Status: approved, chemically balanced.

Enzymes curated in Swiss-Prot (1 proteins, 1 organisms):
- Aedes aegypti (Yellowfever mosquito) (Culex aegypti): KAT, Kynurenine aminotransferase (Q17CS8; experimental; PMID:15556614)

Literature: PMID:15556614

These participants make up RHEA:66116: 2-oxobutanoate + L-glutamine = 2-oxoglutaramate + (2S)-2-aminobutanoate
